EC 1.5.1.3: dihydrofolate reductase (BRENDA) (part 28 of 34)
Reaction: 5,6,7,8-tetrahydrofolate + NADP+ = 7,8-dihydrofolate + NADPH + H+

Temperature optimum:
- overview; Gallus gallus, Mus musculus, Sus scrofa, Bos taurus, Cricetulus sp. [Huennekens 1976]
- strong dependence of reaction rates on temperature. Temperature-independent kinetic isotope effects between 15 and 35°C; Escherichia coli [Swanwick 2006]
- 15-37 °C (broad); Methylorubrum extorquens [Burton 2018]
- 20 °C (recombinant enzyme, assay at); Cricetulus griseus [Fan 1997]
- 20-25 °C; Bombyx mori [Wang 2012]
- 22 °C (assay at); Rattus norvegicus [Johnson 1982]
- 22 °C (assay at room temperature); Homo sapiens, Klebsiella pneumoniae, Escherichia coli, Trypanosoma brucei brucei [Lamb 2014, Srinivasan 2015a, Tassone 2021]
- 22.6 °C (assay at); Homo sapiens, Trypanosoma cruzi [Schormann 2010]
- 23-40 °C (broad); Methylorubrum extorquens [Burton 2018]
- 25 °C (assay at); Leishmania tropica, Tetradesmus obliquus, Plasmodium vivax, Babesia gibsoni, Bacillus anthracis, Homo sapiens, Staphylococcus aureus, Streptococcus pneumoniae, Escherichia coli, Shewanella violacea, Photobacterium profundum, Moritella yayanosii, Moritella japonica, Schistosoma mansoni, Trypanosoma brucei, Mus musculus, Brugia malayi [Meek 1985, Bachmann 1987, Tahar 2001, Aboge 2008, Beierlein 2009, Beierlein 2008, Frey 2009, Bennett 2009, Sanchez-del-Campo 2009, Chazarra 2010, Lee 2010, Murakami 2010, Serrao 2017, Gibson 2016, Lim 2014, Liu 2014, Perez-Abraham 2016]
- 25 °C (optimal temperature); Moritella yayanosii [Murakami 2010]
- 25-30 °C; Tetradesmus obliquus [Bachmann 1987]
- 28 °C (assay at); Bos taurus, Trypanosoma cruzi, Leishmania braziliensis, Leishmania panamensis [Kaufman 1976, Osorio 2013]
- 30 °C (assay at); Burkholderia cepacia, Mycolicibacterium phlei, Pneumocystis carinii, Lactobacillus leichmannii, Lacticaseibacillus casei [Burns 1989, Al-Rubeai 1986, Delves 1993, Rao 2000, Marques 2010]
- 30 °C (isozyme I); Lacticaseibacillus casei [Gundersen 1972]
- 30 °C (optimal temperature); Moritella japonica [Murakami 2010]
- 34 °C; Moritella profunda [Xu 2003]
- 37 °C (assay at); Mus musculus, Escherichia coli, Thermotoga maritima, Homo sapiens, Pneumocystis carinii, Pneumocystis jirovecii, Toxoplasma gondii, Rattus norvegicus, Mycobacterium avium [Gupta 1977b, Rood 1980, Wilquet 1998, McGuire 2009, Cody 2009b, Gangjee 2009a, Banjanac 2009, Gangjee 2008d, Gangjee 2009b, Bag 2010, Gangjee 2010, Cody 2013]
- 40 °C (assay at); Thermotoga maritima [Loveridge 2009]
- 40 °C (optimal temperature); Shewanella violacea [Murakami 2010]
- 42 °C (assay at); Daucus carota [Toth 1987]
- 53 °C (optimal temperature); Photobacterium profundum [Murakami 2010]
- 57 °C (optimal temperature); Escherichia coli [Murakami 2010]
- 65 °C (at pH 9); Geobacillus stearothermophilus [Kim 2005]
- 65 °C (hydride transfer); Thermotoga maritima [Maglia 2003]
- 75 °C (at pH 7); Geobacillus stearothermophilus [Kim 2005]

Temperature range:
- 20-50 °C (20°C: about 65% of maximal activity, 50°C: about 70% of maximal activity); Moritella profunda [Xu 2003]

pI:
- 8.2 (isoelectric focusing); Geobacillus stearothermophilus [Kim 2005]

pH stability:
- 6-8 (maximal stability); Gallus gallus [Kaufman 1966]
- 6-8 (the enzyme is most stable at pH 7.0, with a half-life for activity loss of around 13 days. Loss of activity is fastest at pH 5 with a half-life of 41 min, while the half-life of activity loss at pH 9.5 is about 2 h); Moritella profunda [Evans 2010]
- 9 (rapid decrease in stability above); Halalkalibacterium halodurans [Redecke 2007]

Thermal stability:
- 1 mM NADPH protects against inactivation; Mus musculus [Haber 1981]
- 7,8-dihydrofolate protects against heat inactivation; Glycine max [Reddy 1976]
- cold denaturation below; Moritella profunda [Xu 2003]
- glycerol and 2-mercaptoethanol shift the midpoint of the thermal transition upwards by about 25°C; Moritella profunda [Xu 2003]
- heat stable; Burkholderia cepacia [Burns 1989]
- molecular reasons for the high intrinsic stability of the enzyme: the molecule is extremely rigid, even with respect to structural changes during substrate binding and turnover. Major contributions to the high intrinsic stability of the enzyme result from the formation of the dimer. Within the monomer, only subtle stabilizing interactions are detectable. The docking of the subunits is optimized with respect to high packing density in the dimer interface, additional salt-bridges and beta-sheets; Thermotoga maritima [Dams 2000]
- the free energy of stabilization of monomeric mutant enzyme V11D is 15 kJ/mol lower than that of the wild-type dimer, while the melting temperature of monomeric mutant enzyme V11D is comparable to that of monomeric DHFR from the thermophile Bacillus stearothermophilus, supporting the hypothesis that oligomerization is required to achieve the thermal stabilities necessary for activity at temperatures optimal for growth of hyperthermophiles; Thermotoga maritima [Loveridge 2009]
- 30-60 °C (when temperature is higher than 30°C, the enzyme activity is decreased rapidly but the comparatively lower velocity is maintained till 60°C); Bombyx mori [Wang 2012]
- 35 °C (15 min, stable); Moritella profunda [Xu 2003]
- 35 °C (30% loss of activity after 60 min); Lactobacillus leichmannii [Rao 2000]
- 37 °C (with NADPH bound all mutants retain activity longer than the wild-type enzyme, half-life of the wild-type enzyme 32 days); Escherichia coli [Shaw 1999]
- 37 °C (without NADPH, 50% loss of activity of wild-type and mutant enzymes after 60 h); Escherichia coli [Shaw 1999]
- 37.5 °C (the melting temperature of the apo-enzyme is 37.5°C and is not affected by pH over the range 5.0-9.0); Moritella profunda [Evans 2010]
- 4 °C (above, for extended length of time, unstable); Bos taurus [Baumann 1975]
- 40-50 °C (the enzyme is able to perform its full catalytic rate for at least 1 h at temperatures up to 40°C. At higher temperatures the steady-state rate decreases rapidly with a half-life of inactivation of around 13 min at 45°C and 7 min at 50°C); Moritella profunda [Evans 2010]
- 40.9 °C (melting temperature, mutant linear ANLYF-G7); Escherichia coli [Takahashi 2007]
- 42 °C (melting temperature, mutant M1A/M16N/M20L/M42Y/C85A/M92F/C152S); Escherichia coli [Takahashi 2007]
- 44.3 °C (melting temperature, mutant linear ANLYF-G8); Escherichia coli [Takahashi 2007]
- 44.5 °C (melting temperature, mutant linear ANLYF-G6); Escherichia coli [Takahashi 2007]
- 45 °C (3.5 h, no loss of activity in presence of bovine serum albumin); Mycolicibacterium phlei [Al-Rubeai 1986]
- 45 °C (70% activity remaining after 10 min); Burkholderia cepacia [Burns 1989]
- 45 °C (90% loss of activity after 30 min); Lactobacillus leichmannii [Rao 2000]
- 45 °C (His-tagged enzyme, stable up to); Halalkalibacterium halodurans [Redecke 2007]
- 45 °C (half-life: 25 min); Moritella profunda [Xu 2003]
- 45 °C (inactivation constant: 0.14 per min form I, 0.13 per min form II); Cricetulus sp. [Haenggi 1974]
- 45 °C (stable up to, His-tagged enzyme); Halalkalibacterium halodurans [Redecke 2007]
- 47 °C (half-life 5.18 min, in presence of GroEL (minichaperone) half-life 12.35 min, in presence of GroEL-GroES half-life 21.32 min); Danio rerio [BRENDA reference 764013]
- 49.3 °C (melting temperature, mutant circular ANLYF-G8); Escherichia coli [Takahashi 2007]
- 49.5 °C (melting temperature, mutant circular ANLYF-G6); Escherichia coli [Takahashi 2007]
- 50 °C (3 h, stable, wild-type); Halalkalibacterium halodurans [Redecke 2007]
- 50 °C (90% loss of activity after 5 min); Lactobacillus leichmannii [Rao 2000]
- 50 °C (complete unfolding and loss of activity. The heat induced inactivation follows first-order kinetics and Arrhenius law); Danio rerio [BRENDA reference 764013]
- 50 °C (half-life 2.13 min, in presence of GroEL (minichaperone) half-life 8.09 min, in presence of GroEL-GroES half-life 16.54 min); Danio rerio [BRENDA reference 764013]
- 50 °C (half-life: 18 min in presence of 0.5 mM 2-mercaptoethanol and 0.5% glycerol); Moritella profunda [Xu 2003]
- 50 °C (wild-type, stable for 3 h); Halalkalibacterium halodurans [Redecke 2007]
- 50.2 °C (melting temperature, wild-type); Escherichia coli [Takahashi 2007]
- 51.3 °C (melting temperature, mutant circular ANLYF-G7); Escherichia coli [Takahashi 2007]
- 52.5 °C (half-life 60 min for wild-type, 15 min for His-tagged enzyme, respectively); Halalkalibacterium halodurans [Redecke 2007]
- 52.5 °C (wild-type, halflife of 60 min, His-tagged recombinant enzyme, halflife 15 min); Halalkalibacterium halodurans [Redecke 2007]
- 53 °C (wild-type: decay rate constant 0.12 per min, mutant enzymes 0.06-0.08 per min); Cricetulus griseus [Gupta 1977a]
- 55 °C (5 min, 70% loss of activity, 15 min, more than 80% loss of activity); Glycine max [Reddy 1976]
- 55 °C (half-life 1.33 min, in presence of GroEL (minichaperone) half-life 3.44 min, in presence of GroEL-GroES half-life 7.19 min); Danio rerio [BRENDA reference 764013]
- 55 °C (half-life: 8 min); Mus musculus [Haber 1981]
- 60 °C (half-life: 2 min); Rattus norvegicus, Gallus gallus [Johnson 1982, Kaufman 1966]
- 60 °C (in presence of 5fold excess of NADPH or substrate, 70-80% residual activity after 1 h); Geobacillus stearothermophilus [Kim 2005]
- 60 °C (preparation of a dimeric variant (Xet-3) of dihydrofolate reductase from Escherichia coli by introducing residues located at the Thermotoga maritima dihydrofolate reductase dimer interface increases the melting temperature to about 60°C, approximately 9°C higher than that measured for the Escherichia coli enzyme); Escherichia coli [Guo 2013]
- 60 °C (wild-type, complete inactivation above); Halalkalibacterium halodurans [Redecke 2007]
- 64 °C (rapid loss of activity in absence of substrate above 64°C); Geobacillus stearothermophilus [Kim 2005]
- 67 °C (the melting temperature is 67°C); Geobacillus stearothermophilus [Oyeyemi 2010]
- 68 °C (lowering the pH from 8 to 6 induces significant structural formation to the enzyme); Haloarcula japonica [Miyashita 2015]
- 80 °C (half-life: about 60 min, half-life with NADPH: more than 360 min, half-life with 7,8-dihydrofolate: more than 240 min, half-life with 1M urea: 26-28 min); Thermotoga maritima [Wilquet 1998]
- 83 °C (midpoint of the thermal unfolding); Thermotoga maritima [Maglia 2003]

Stability:
- 2-mercaptoethanol, 4 mM, stabilizes purified preparation, inclusion in purification steps causes loss of activity; Crithidia fasciculata [Iwai 1981]
- 4°C, without urea, 50% loss of activity; Rattus norvegicus [Johnson 1982]
- 50% residual activity in 4 M urea; Halalkalibacterium halodurans [Redecke 2007]
- 7,8-dihydrofolate and folate protect against ethoxyformic anhydride modification; Escherichia coli [Poe 1979]
- 7,8-dihydrofolate protects against heat inactivation; Escherichia coli, Glycine max [Poe 1979, Reddy 1976]
- 7,8-dihydrofolate protects against inactivation; Escherichia coli, Bos taurus [Poe 1979, Baumann 1975]
- addition of NaCl (0500 mM concentration) induces significant structural formation to the enzyme. Protein stability increases depending on NaCl concentration regardless of structural formation, and HjDHFR P1 achieves the same stability as the Escherichia coli enzyme at 750 mM NaCl; Haloarcula japonica [Miyashita 2015]
- are more mobile. Betweeen EcDHFR and TmDHFR there is a shift in melting temperature of 26 K; Escherichia coli, Thermotoga maritima [Maffucci 2020]
- at ionic strengths below the intracellular ion concentration-derived ionic strength in Escherichia coli ( at or below 0.237 M), the DHFR M20 loop tends to adopt open/closed conformations, and rarely an occluded loop state. As the ionic strength exceeds the physiological ionic strength of 0.237 M, the loop tends to adopt a closed/occluded conformation. the solution ionic strength affects the M20 loop stability differently depending on its conformation: High ionic strengths stabilize the occluded conformation more than low ionic strengths, as Ca2+ ions can approach E17 of the M20 loop and stabilize its orientation, whereas they are distal from the E17 at low ionic strengths. Both low and high ionic strengths can stabilize the closed conformation, Escherichia coli; Escherichia coli [Babu 2021]
- bovine serum albumin protects against inactivation; Cricetulus sp. [Haenggi 1974]
- bovine serum albumin stabilizes purified enzyme; Mycolicibacterium phlei [Al-Rubeai 1986]
- bovine serum albumin, 1 mg/ml, stabilizes during storage of purified enzyme preparation at 5°C; Crithidia fasciculata, Plasmodium berghei [Ferone 1980]
- but they do not significantly affect the stability of the open conformation; Escherichia coli [Babu 2021]
- comparison of the temperature dependence of stability and of flexibility between Thermotoga maritima and Escherichia coli enzymes. The TmDHFR dimer is overall not significantly more rigid than EcDHFR monomer. The TmDHFR protein core and most residues at the dimer interface exhibit smaller fluctuations than in EcDHFR, regions that are opposite to the interface; Escherichia coli, Thermotoga maritima [Maffucci 2020]
- freezing and thawing, significant loss of activity even in presence of glycerol; Glycine max [Ratnam 1987]
- freezing and thawing, stable to repeated freezing and thawing; Escherichia coli [Baccanari 1975]
- frozen solutions are not stable for long periods; Lacticaseibacillus casei [Dann 1976]
- glycerol, 25%, essential for stabilization during purification; Glycine max [Ratnam 1987]
- glycerol, 30%, stabilization of purified preparation; Crithidia fasciculata [Iwai 1981]
- isozyme hDHFR-1, loss of more than 80% activity after exposure to 0.2 M KCl for 24 h at 24°C; Haloferax volcanii [Ortenberg 2000]
- isozyme hDHFR-2 loss of less than 10% activity after exposure to 40 mM KCl for 18 h at 52°C; Haloferax volcanii [Ortenberg 2000]
- N5-formyltetrahydrofolate, NADP+ and NADPH stabilize and protect against heat inactivation; Gallus gallus [Kaufman 1966]
- NADPH stabilizes; Escherichia coli [Shaw 1999]
- NADPH, protects against ethoxyformic anhydride modification; Escherichia coli [Poe 1979]
- protease inhibitors phenylmethylsulfonyl fluoride and leupeptin are essential for stabilization during purification; Glycine max [Ratnam 1987]
- stabilized by 0.1 mg/ml bovine serum albumin and 1 mM dithiothreitol at 4°C; Drosophila melanogaster [Rancourt 1990]
- stable in NaCl or KCl up to 0.3 M with slight activation below 0.1 M; Halalkalibacterium halodurans [Redecke 2007]
- substrates 7,8-dihydrofolate and NADPH stabilize against thermal inactivation; Thermotoga maritima [Wilquet 1998]
- the enzyme retains secondary structure at monovalent salt concentrations as low as 0.5 M; Haloferax volcanii [Pieper 1998]
- unstable to dialysis and lyophilization and concentration by membrane filtration under nitrogen; Bos taurus [Baumann 1975]
- unusually resistant to trypsin; Cricetulus sp. [Haenggi 1974]

References:
[Huennekens 1976] Huennekens, F.M.; Vitols, K.S.; Whiteley, J.M.; Neef, V.G. Dihydrofolate reductase (1976), Methods Cancer Res., 13, 199-225.
[Gundersen 1972] Gundersen, L.E.; Dunlap, R.B.; Harding, N.G.L.; Freisheim, J.H.; Otting, F.; Huennekens, F.M. Dihydrofolate reductase from amethopterin-resistant Lactobacillus casei (1972), Biochemistry, 11, 1018-1023.
[Ferone 1980] Ferone, R.; Roland, S. Dihydrofolate reductase: thymidylate synthase, a bifunctional polypeptide from Crithidia fasciculata (1980), Proc. Natl. Acad. Sci. USA, 77, 5802-5806.
[Iwai 1981] Iwai, K.; Kohashi, M.; Oe, H. Purification and properties of dihydrofolate reductase from Crithidia fasciculata (1981), Agric. Biol. Chem., 45, 113-120.
[Baccanari 1975] Baccanari, D.; Phillips, A.; Smith, S.; Sinski, D.; Burchall, J. Purification and properties of Escherichia coli dihydrofolate reductase (1975), Biochemistry, 14, 5267-5273.
[Poe 1979] Poe, M.; Breeze, A.S.; Wu, J.K.; Short, C.R.; Hoogsteen, K. Dihydrofolate reductase from trimethoprim-resistant Escherichia coli MB 3746 and MB 3747. Purification, amino acid composition, and some kinetic properties (1979), J. Biol. Chem., 254, 1799-1805.
[Dann 1976] Dann, J.G.; Ostler, G.; Bjur, R.A.; King, R.W.; Scudder, P.; Turner, P.C.; Roberts, G.C.K.; Burgen, A.S.V.; Harding, N.G.L. Large-scale purification and characterization of dihydrofolate reductase from a methotrexate-resistant strain of Lactobacillus casei (1976), Biochem. J., 157, 559-571.
[Ratnam 1987] Ratnam, S.; Delcamp, T.J.; Hynes, J.B.; Freisheim, J.H. Purification and characterization of dihydrofolate reductase from soybean seedlings (1987), Arch. Biochem. Biophys., 255, 279-289.
[Reddy 1976] Reddy, V.A.; Rao, N.A. Dihydrofolate reductase from soybean seedlings. Characterization of the enzyme purified by affinity chromatography (1976), Arch. Biochem. Biophys., 174, 675-683.
[Burns 1989] Burns, J.L.; Lien, D.M.; Hedin, L.A. Isolation and characterization of dihydrofolate reductase from trimethoprim-susceptible and trimethoprim-resistant Pseudomonas cepacia (1989), Antimicrob. Agents Chemother., 33, 1247-1251.
[Rancourt 1990] Rancourt, S.L.; Walker, V.K. The purification of dihydrofolate reductase from Drosophila melanogaster (1990), Biochim. Biophys. Acta, 1039, 261-268.
[Al-Rubeai 1986] Al-Rubeai, M.; Dale, J.W. Purification and characterization of dihydrofolate reductase from Mycobacterium phlei (1986), Biochem. J., 235, 301-303.
[Meek 1985] Meek, T.D.; Garvey, E.P.; Santi, D.V. Purification and characterization of the bifunctional thymidylate synthetase-dihydrofolate reductase from methotrexate-resistant Leishmania tropica (1985), Biochemistry, 24, 678-686.
[Bachmann 1987] Bachmann, B.; Follmann, H. Deoxyribonucleotide biosynthesis in green algae: characterization of thymidylate synthase-dihydrofolate reductase in Scenedesmus obliquus (1987), Arch. Biochem. Biophys., 256, 244-252.
[Toth 1987] Toth, I.; Lazar, G.; Goodman, H.M. Purification and immunochemical charaterization of a dihydrofolate reductase-thymidylate synthase enzyme complex from wild-carrot cells (1987), EMBO J., 6, 1853-1858.
[Gupta 1977a] Gupta, R.S.; Flintoff, W.F.; Siminovitch, L. Purification and properties of dihydrofolate reductase from methotrexate-sensitive and methotrexate-resistant Chinese hamster ovary cells (1977), Can. J. Biochem., 55, 445-452.
[Haenggi 1974] Haenggi, U.J.; Littlefield, J.W. Isolation and characterization of the multiple forms of dihydrofolate reductase from methotrexate-resistant hamster cells (1974), J. Biol. Chem., 249, 1390-1397.
[Baumann 1975] Baumann, H.; Wilson, K.L. Dihydrofolate reductase from bovine liver. Enzymatic and structural properties (1975), Eur. J. Biochem., 60, 9-15.
[Gupta 1977b] Gupta, S.V.; Greenfield, N.J.; Poe, M.; Makulu, D.R.; Williams, M.N.; Moroson, B.A.; Bertino, J.R. Dihydrofolate reductase from a resistant subline of the L1210 lymphoma. Purification by affinity chromatography and ultraviolet difference spectrophotometric and circular dichroic studies (1977), Biochemistry, 16, 3073-3079.
[Haber 1981] Haber, D.A.; Beverley, S.M.; Kiely, M.L.; Schimke, R.T. Properties of an altered dihydrofolate reductase encoded by amplified genes in cultured mouse fibroblasts (1981), J. Biol. Chem., 256, 9501-9510.
[Johnson 1982] Johnson, S.J.; Gupta, S.V.; Stevenson, K.J.; Freisheim, J.H. Purification and characterization of dihydrofolate reductase from Walker 256 carcinosarcoma (1982), Can. J. Biochem., 60, 1132-1142.
[Kaufman 1966] Kaufman, B.T.; Gardiner, R.C. Studies on dihydrofolic reductase. I. Purification and properties of dihydrofolic reductase from chicken liver (1966), J. Biol. Chem., 241, 1319-1328.
[Kaufman 1976] Kaufman, B.T.; Kemerer, V.F. Purification and characterization of beef liver dihydrofolate reductase (1976), Arch. Biochem. Biophys., 172, 289-300.
[Rood 1980] Rood, J.I.; Laird, A.J.; Williams, J.W. Cloning of the Escherichia coli K-12 dihydrofolate reductase gene following mu-mediated transposition (1980), Gene, 8, 255-265.
[Fan 1997] Fan, Y.X.; Wang, B.; Jing, G.Z. Soluble expression in Escherichia coli, one-step purification, and characterization of Chinese hamster dihydrofolate reductase (1997), Protein Expr. Purif., 9, 246-252.
[Delves 1993] Delves, C.J.; Ballantine, S.P.; Tansik, R.L.; Baccanari, D.P.; Stammers, D.K. Refolding of recombinant Pneumocystis carinii dihydrofolate reductase and characterization of the enzyme (1993), Protein Expr. Purif., 4, 16-23.
[Rao 2000] Rao, K.N. Purification and characterization of dihydrofolate reductase from Lactobacillus leichmannii (2000), Indian J. Biochem. Biophys., 37, 121-129.
[Ortenberg 2000] Ortenberg, R.; Rozenblatt-Rosen, O.; Mevarech, M. The extremely halophilic archaeon Haloferax volcanii has two very different dihydrofolate reductases (2000), Mol. Microbiol., 35, 1493-1505.
[Shaw 1999] Shaw, D.; Odom, J.D.; Dunlap, R.B. High expression and steady-state kinetic characterization of methionine site-directed mutants of Escherichia coli methionyl- and selenomethionyl-dihydrofolate reductase (1999), Biochim. Biophys. Acta, 1429, 401-410.
[Tahar 2001] Tahar, R.; de Pecoulas, P.E.; Basco, L.K.; Chiadmi, M.; Mazabraud, A. Kinetic properties of dihydrofolate reductase from wild-type and mutant Plasmodium vivax expressed in Escherichia coli (2001), Mol. Biochem. Parasitol., 113, 241-249.
[Wilquet 1998] Wilquet, V.; Gaspar, J.A.; van de Lande, M.; van de Casteele, M.; Legrain, C.; Meiering, E.M.; Glansdorff, N. Purification and characterization of recombinant Thermotoga maritima dihydrofolate reductase (1998), Eur. J. Biochem., 255, 628-637.
[Maglia 2003] Maglia, G.; Javed, M.H.; Allemann, R.K. Hydride transfer during catalysis by dihydrofolate reductase from Thermotoga maritima (2003), Biochem. J., 374, 529-535.
[Xu 2003] Xu, Y.; Feller, G.; Gerday, C.; Glansdorff, N. Moritella cold-active dihydrofolate reductase: are there natural limits to optimization of catalytic efficiency at low temperature? (2003), J. Bacteriol., 185, 5519-5526.
[Swanwick 2006] Swanwick, R.S.; Maglia, G.; Tey, L.H.; Allemann, R.K. Coupling of protein motions and hydrogen transfer during catalysis by Escherichia coli dihydrofolate reductase (2006), Biochem. J., 394, 259-265.
[Kim 2005] Kim, H.S.; Damo, S.M.; Lee, S.Y.; Wemmer, D.; Klinman, J.P. Structure and hydride transfer mechanism of a moderate thermophilic dihydrofolate reductase from Bacillus stearothermophilus and comparison to its mesophilic and hyperthermophilic homologues (2005), Biochemistry, 44, 11428-11439.
[Redecke 2007] Redecke, L.; Brehm, M.A.; Bredehorst, R. Cloning and characterization of dihydrofolate reductase from a facultative alkaliphilic and halotolerant bacillus strain (2007), Extremophiles, 11, 75-83.
[Takahashi 2007] Takahashi, H.; Arai, M.; Takenawa, T.; Sota, H.; Xie, Q.H.; Iwakura, M. Stabilization of hyperactive dihydrofolate reductase by cyanocysteine-mediated backbone cyclization (2007), J. Biol. Chem., 282, 9420-9429.
[Aboge 2008] Aboge, G.O.; Jia, H.; Terkawi, M.A.; Goo, Y.K.; Nishikawa, Y.; Sunaga, F.; Namikawa, K.; Tsuji, N.; Igarashi, I.; Suzuki, H.; Fujisaki, K.; Xuan, X. Cloning, expression and characterization of Babesia gibsoni dihydrofolate reductase-thymidylate synthase: inhibitory effect of antifolates on its catalytic activity and the parasite proliferation (2008), Antimicrob. Agents Chemother., 52, 4072-4080.
[McGuire 2009] McGuire, J.J.; Haile, W.H. Metabolism-blocked antifolates as potential anti-rheumatoid arthritis agents: 4-amino-4-deoxy-5,8,10-trideazapteroyl-D,L-4-methyleneglutamic acid (CH-1504) and its analogs (2009), Biochem. Pharmacol., 77, 1161-1172.
[Cody 2009b] Cody, V.; Pace, J.; Makin, J.; Piraino, J.; Queener, S.F.; Rosowsky, A. Correlations of inhibitor kinetics for Pneumocystis jirovecii and human dihydrofolate reductase with structural data for human active site mutant enzyme complexes (dagger) (double dagger) (2009), Biochemistry, 48, 1702-1711.
[Beierlein 2009] Beierlein, J.M.; Deshmukh, L.; Frey, K.M.; Vinogradova, O.; Anderson, A.C. The solution structure of Bacillus anthracis dihydrofolate reductase yields insight into the analysis of structure-activity relationships for novel inhibitors (2009), Biochemistry, 48, 4100-4108.
[Gangjee 2009a] Gangjee, A.; Li, W.; Lin, L.; Zeng, Y.; Ihnat, M.; Warnke, L.A.; Green, D.W.; Cody, V.; Pace, J.; Queener, S.F. Design, synthesis, and X-ray crystal structures of 2,4-diaminofuro[2,3-d]pyrimidines as multireceptor tyrosine kinase and dihydrofolate reductase inhibitors (2009), Bioorg. Med. Chem., 17, 7324-7336.
[Banjanac 2009] Banjanac, M.; Tatic, I.; Ivezic, Z.; Tomic, S.; Dumic, J. Pyrimido-pyrimidines: A novel class of dihydrofolate reductase inhibitors (2009), Food Technol. Biotechnol., 47, 236-245.
[Gangjee 2008d] Gangjee, A.; Adair, O.O.; Pagley, M.; Queener, S.F. N9-substituted 2,4-diaminoquinazolines: synthesis and biological evaluation of lipophilic inhibitors of Pneumocystis carinii and Toxoplasma gondii dihydrofolate reductase (2008), J. Med. Chem., 51, 6195-6200.
[Beierlein 2008] Beierlein, J.M.; Frey, K.M.; Bolstad, D.B.; Pelphrey, P.M.; Joska, T.M.; Smith, A.E.; Priestley, N.D.; Wright, D.L.; Anderson, A.C. Synthetic and crystallographic studies of a new inhibitor series targeting Bacillus anthracis dihydrofolate reductase (2008), J. Med. Chem., 51, 7532-7540.
[Gangjee 2009b] Gangjee, A.; Li, W.; Kisliuk, R.L.; Cody, V.; Pace, J.; Piraino, J.; Makin, J. Design, synthesis, and X-ray crystal structure of classical and nonclassical 2-amino-4-oxo-5-substituted-6-ethylthieno[2,3-d]pyrimidines as dual thymidylate synthase and dihydrofolate reductase inhibitors and as potential antitumor agents (2009), J. Med. Chem., 52, 4892-4902.
[Frey 2009] Frey, K.M.; Liu, J.; Lombardo, M.N.; Bolstad, D.B.; Wright, D.L.; Anderson, A.C. Crystal structures of wild-type and mutant methicillin-resistant Staphylococcus aureus dihydrofolate reductase reveal an alternate conformation of NADPH that may be linked to trimethoprim resistance (2009), J. Mol. Biol., 387, 1298-1308.
[Bennett 2009] Bennett, B.C.; Wan, Q.; Ahmad, M.F.; Langan, P.; Dealwis, C.G. X-ray structure of the ternary MTX-NADPH complex of the anthrax dihydrofolate reductase: a pharmacophore for dual-site inhibitor design (2009), J. Struct. Biol., 166, 162-171.
[Sanchez-del-Campo 2009] Sanchez-del-Campo, L.; Tarraga, A.; Montenegro, M.F.; Cabezas-Herrera, J.; Rodriguez-Lopez, J.N. Melanoma activation of 3-o-(3,4,5-trimethoxybenzoyl)-(-)-epicatechin to a potent irreversible inhibitor of dihydrofolate reductase (2009), Mol. Pharm., 6, 883-894.
[Chazarra 2010] Chazarra, S.; Aznar-Cervantes, S.; Sanchez-del-Campo, L.; Cabezas-Herrera, J.; Xiaofeng, W.; Cenis, J.L.; Rodriguez-Lopez, J.N. Purification and kinetic properties of human recombinant dihydrofolate reductase produced in Bombyx mori chrysalides (2010), Appl. Biochem. Biotechnol., 162, 1834-1846.
[Lee 2010] Lee, J.; Yennawar, N.H.; Gam, J.; Benkovic, S.J. Kinetic and structural characterization of dihydrofolate reductase from Streptococcus pneumoniae (2010), Biochemistry, 49, 195-206.
[Bag 2010] Bag, S.; Tawari, N.R.; Degani, M.S.; Queener, S.F. Design, synthesis, biological evaluation and computational investigation of novel inhibitors of dihydrofolate reductase of opportunistic pathogens (2010), Bioorg. Med. Chem., 18, 3187-3197.
[Schormann 2010] Schormann, N.; Velu, S.E.; Murugesan, S.; Senkovich, O.; Walker, K.; Chenna, B.C.; Shinkre, B.; Desai, A.; Chattopadhyay, D. Synthesis and characterization of potent inhibitors of Trypanosoma cruzi dihydrofolate reductase (2010), Bioorg. Med. Chem., 18, 4056-4066.
[Marques 2010] Marques, S.M.; Enyedy, E.A.; Supuran, C.T.; Krupenko, N.I.; Krupenko, S.A.; Santos, M.A. Pteridine-sulfonamide conjugates as dual inhibitors of carbonic anhydrases and dihydrofolate reductase with potential antitumor activity (2010), Bioorg. Med. Chem., 18, 5081-5089.
[Gangjee 2010] Gangjee, A.; Jain, H.D.; Phan, J.; Guo, X.; Queener, S.F.; Kisliuk, R.L. 2,4-Diamino-5-methyl-6-substituted arylthio-furo[2,3-d]pyrimidines as novel classical and nonclassical antifolates as potential dual thymidylate synthase and dihydrofolate reductase inhibitors (2010), Bioorg. Med. Chem., 18, 953-961.
[Murakami 2010] Murakami, C.; Ohmae, E.; Tate, S.; Gekko, K.; Nakasone, K.; Kato, C. Cloning and characterization of dihydrofolate reductases from deep-sea bacteria (2010), J. Biochem., 147, 591-599.
[Evans 2010] Evans, R.M.; Behiry, E.M.; Tey, L.H.; Guo, J.; Loveridge, E.J.; Allemann, R.K. Catalysis by dihydrofolate reductase from the psychropiezophile Moritella profunda (2010), ChemBioChem, 11, 2010-2017.
[Wang 2012] Wang, W.; Gao, J.; Wang, J.; Liu, C.; Meng, Y. Cloning, expression and enzymatic properties analysis of dihydrofolate reductase gene from the silkworm, Bombyx mori (2012), Mol. Biol. Rep., 39, 10285-10291.
[Oyeyemi 2010] Oyeyemi, O.A.; Sours, K.M.; Lee, T.; Resing, K.A.; Ahn, N.G.; Klinman, J.P. Temperature dependence of protein motions in a thermophilic dihydrofolate reductase and its relationship to catalytic efficiency (2010), Proc. Natl. Acad. Sci. USA, 107, 10074-10079.
[Pieper 1998] Pieper, U.; Kapadia, G.; Mevarech, M.; Herzberg, O. Structural features of halophilicity derived from the crystal structure of dihydrofolate reductase from the Dead Sea halophilic archaeon, Haloferax volcanii (1998), Structure, 6, 75-88.
[Miyashita 2015] Miyashita, Y.; Ohmae, E.; Nakasone, K.; Katayanagi, K. Effects of salt on the structure, stability, and function of a halophilic dihydrofolate reductase from a hyperhalophilic archaeon, Haloarcula japonica strain TR-1 (2015), Extremophiles, 19, 479-493.
[Serrao 2017] Serrao, V.; Romanello, L.; Cassago, A.; de Souza, J.; Cheleski, J.; DeMarco, R.; Brandao-Neto, J.; Pereira, H. Structure and kinetics assays of recombinant Schistosoma mansoni dihydrofolate reductase (2017), Acta Trop., 170, 190-196 .
[Cody 2013] Cody, V.; Pace, J.; Queener, S.; Adair, O.; Gangjee, A. Kinetic and structural analysis for potent antifolate inhibition of Pneumocystis jirovecii, Pneumocystis carinii, and human dihydrofolate reductases and their active-site variants (2013), Antimicrob. Agents Chemother., 57, 2669-2677 .
[Lamb 2014] Lamb, K.M.; Lombardo, M.N.; Alverson, J.; Priestley, N.D.; Wright, D.L.; Anderson, A.C. Crystal structures of Klebsiella pneumoniae dihydrofolate reductase bound to propargyl-linked antifolates reveal features for potency and selectivity (2014), Antimicrob. Agents Chemother., 58, 7484-7491 .
[Osorio 2013] Osorio, E.; Aguilera, C.; Naranjo, N.; Mari­n, M.; Muskus, C. Biochemical characterization of the bifunctional enzyme dihydrofolate reductase-thymidylate synthase from Leishmania (Viannia) and its evaluation as a drug target (2013), Biomedica, 33, 393-401 .
[Srinivasan 2015a] Srinivasan, B.; Tonddast-Navaei, S.; Skolnick, J. Ligand binding studies, preliminary structure-activity relationship and detailed mechanistic characterization of 1-phenyl-6,6-dimethyl-1,3,5-triazine-2,4-diamine derivatives as inhibitors of Escherichia coli dihydrofolate reductase (2015), Eur. J. Med. Chem., 103, 600-614 .
[Gibson 2016] Gibson, M.W.; Dewar, S.; Ong, H.B.; Sienkiewicz, N.; Fairlamb, A.H. Trypanosoma brucei DHFR-TS revisited characterisation of a bifunctional and highly unstable recombinant dihydrofolate reductase-thymidylate synthase (2016), PLoS Negl. Trop. Dis., 10, e0004714 .
[Lim 2014] Lim, S.I.; Mizuta, Y.; Takasu, A.; Kim, Y.H.; Kwon, I. Site-specific bioconjugation of a murine dihydrofolate reductase enzyme by copper(I)-catalyzed azide-alkyne cycloaddition with retained activity (2014), PLoS ONE, 9, e98403 .
[Liu 2014] Liu, C.T.; Francis, K.; Layfield, J.P.; Huang, X.; Hammes-Schiffer, S.; Kohen, A.; Benkovic, S.J. Escherichia coli dihydrofolate reductase catalyzed proton and hydride transfers temporal order and the roles of Asp27 and Tyr100 (2014), Proc. Natl. Acad. Sci. USA, 111, 18231-18236 .
[Perez-Abraham 2016] Perez-Abraham, R.; Sanchez, K.; Alfonso, M.; Gubler, U.; Siekierka, J.; Goodey, N. Expression, purification and enzymatic characterization of Brugia malayi dihydrofolate reductase (2016), Protein Expr. Purif., 128, 81-85 .
[Loveridge 2009] Loveridge, E.; Rodriguez, R.; Swanwick, R.; Allemann, R. Effect of dimerization on the stability and catalytic activity of dihydrofolate reductase from the hyperthermophile Thermotoga maritima (2009), Biochemistry, 48, 5922-5933 .
[Guo 2013] Guo, J.; Loveridge, E.J.; Luk, L.Y.; Allemann, R.K. Effect of dimerization on dihydrofolate reductase catalysis (2013), Biochemistry, 52, 3881-3887 .
[Dams 2000] Dams, T.; Auerbach, G.; Bader, G.; Jacob, U.; Ploom, T.; Huber, R.; Jaenicke, R. The crystal structure of dihydrofolate reductase from Thermotoga maritima Molecular features of thermostability (2000), J. Mol. Biol., 297, 659-672 .
[BRENDA reference 764013] BRENDA reference 764013 
[Burton 2018] Burton, M.; Abanobi, C.; Wang, K.; Ma, Y.; Rasche, M. Substrate specificity analysis of dihydrofolate/dihydromethanopterin reductase homologs in methylotrophic alpha-proteobacteria (2018), Front. Microbiol., 9, 2439 .
[Babu 2021] Babu, C.S.; Lim, C. Influence of solution ionic strength on the stabilities of M20 loop conformations in apo E. coli dihydrofolate reductase (2021), J. Chem. Phys., 154, 195103 .
[Tassone 2021] Tassone, G.; Landi, G.; Linciano, P.; Francesconi, V.; Tonelli, M.; Tagliazucchi, L.; Costi, M.P.; Mangani, S.; Pozzi, C. Evidence of pyrimethamine and cycloguanil analogues as dual inhibitors of Trypanosoma brucei pteridine reductase and dihydrofolate reductase (2021), Pharmaceuticals, 14, 636 .
[Maffucci 2020] Maffucci, I.; Laage, D.; Stirnemann, G.; Sterpone, F. Differences in thermal structural changes and melting between mesophilic and thermophilic dihydrofolate reductase enzymes (2020), Phys. Chem. Chem. Phys., 22, 18361-18373 .